# NRIP3
Organism: Homo sapiens
Identifier: Q9NQ35
Protein name: Nuclear receptor-interacting protein 3

Regulation collected from pathway and interaction resources:
- E2F4 (Transcription factor E2F4) regulates transcription of NRIP3 [HTRIdb; PMID 17531812]
- Binding partners, no direction known: KASH5 [HuRI, IntAct; PMID 25416956, 32296183]

Intercellular roles and location: intracellular